Organism: Lawsonia intracellularis (strain PHE/MN1-00)

Sub-pathway: phosphatidylethanolamine from CDP-diacylglycerol
Step 2 of 2: Phosphatidylserine decarboxylase proenzyme, gene psd (LI0776), UniProt Q1MQ97, EC 4.1.1.65
  a 1,2-diacyl-sn-glycero-3-phospho-L-serine + H(+) = a 1,2-diacyl-sn-glycero-3-phosphoethanolamine + CO2 [RHEA:20828]
  Cofactors: pyruvate
  Location: Cell membrane; Peripheral membrane protein
  Evidence for the pathway: by sequence model

Pathway: phosphatidylethanolamine biosynthesis (phospholipid metabolism) in Lawsonia intracellularis (strain PHE/MN1-00).
